2-tert-butylhydroquinone
Mus musculus, Comparative Toxicogenomics Database, MeSH C018855

2-tert-butylhydroquinone results in increased expression of mRNA:
- Abcc1, Adh7, Bco2, Blvrb, Cbr3, Cd5l, Cyb5a, Dsc3, Esd, Ftl1, Gpr87, Gria1, Gsta4, Mchr1, Mtrf1, Nkd1, Pgd, Postn, Prdx1, Prkaca, Procr, Ptgr1, Rel, Rorc, Slc40a1, Sqor, Srxn1, Txnrd1 (PMID 16014739)
- Gss, Nfe2l2, Slc3a2, Slc7a11 (PMID 19183254)
- Gclc, Gclm (PMID 12007577)
- Gstm1, Sod2 (PMID 32428544)
- Mt1, Mt2 (PMID 14998373)
- Bcl2 (PMID 22275372)
- Cyp1a1 (PMID 15608132)
- Cyp2a5 (PMID 29788535)
- Ftmt (PMID 15664434)
- Gsta1 (PMID 15627257)
- Hmox1 (PMID 10473555)
- Nqo1 (PMID 11163336)

2-tert-butylhydroquinone results in increased activity of protein:
- Cyp1a1, Gsta1, Nqo1 (PMID 15627257)
- Cat (PMID 32428544)
- Gclc (PMID 7955076)
- Nfe2l2 (PMID 22250088)

2-tert-butylhydroquinone results in increased expression of protein:
- Bcl2 (PMID 22275372)
- Hmox1 (PMID 10975858)
- Nfe2l2 (PMID 23906629)

2-tert-butylhydroquinone results in decreased expression of mRNA:
- Ccn2, Fgf18, Tob1 (PMID 16014739)

2-tert-butylhydroquinone binds to protein:
- Keap1 (PMID 19808700)
- Nfe2l2 (PMID 19786557)

2-tert-butylhydroquinone results in decreased expression of protein:
- Bax (PMID 22275372)

2-tert-butylhydroquinone results in increased expression of:
- Mir380 (PMID 31368498)

2-tert-butylhydroquinone results in increased stability of protein:
- Nfe2l2 (PMID 22275372)

2-tert-butylhydroquinone results in increased ubiquitination of protein:
- Nfe2l2 (PMID 18512965)

2-tert-butylhydroquinone results in decreased phosphorylation of protein:
- Rela (PMID 36786954)

Interactions in context:
- 2-tert-butylhydroquinone results in increased activity of and results in increased localization of AHR protein (PMID 15608132)
- 2-tert-butylhydroquinone inhibits the reaction [[CSF1 protein co-treated with TNFSF11 protein] results in increased phosphorylation of AKT1 protein] (PMID 23112101)
- [2-tert-butylhydroquinone results in increased stability of NFE2L2 protein] which results in decreased expression of BAX protein (PMID 22275372)
- 2-tert-butylhydroquinone promotes the reaction [NFE2L2 protein binds to BCL2 promoter] (PMID 22275372)
- [2-tert-butylhydroquinone results in increased stability of NFE2L2 protein] which results in increased expression of BCL2 protein (PMID 22275372)
- NFE2L2 mutant form inhibits the reaction [2-tert-butylhydroquinone results in increased expression of BCL2 mRNA] (PMID 22275372)
- 2-tert-butylhydroquinone inhibits the reaction [2,2-dichloroacetyl chloride results in increased expression of CASP3 mRNA] (PMID 32073640)
- 2-tert-butylhydroquinone inhibits the reaction [Cisplatin results in increased cleavage of CASP3 protein] (PMID 32428544)
- 2-tert-butylhydroquinone inhibits the reaction [Etoposide results in increased cleavage of and results in increased activity of CASP3 protein] (PMID 22275372)
- 2-tert-butylhydroquinone inhibits the reaction [Etoposide results in increased activity of CASP7 protein] (PMID 22275372)
- 2-tert-butylhydroquinone inhibits the reaction [Cisplatin results in decreased activity of CAT protein] (PMID 32428544)
- 2-tert-butylhydroquinone inhibits the reaction [[Tetradecanoylphorbol Acetate co-treated with Ionomycin] results in increased expression of CD69 protein] (PMID 30171972)
- [2-tert-butylhydroquinone co-treated with CSF1 protein co-treated with TNFSF11 protein] results in decreased expression of CSF1R protein (PMID 23112101)
- [2-tert-butylhydroquinone co-treated with CSF1 protein co-treated with TNFSF11 protein] results in increased expression of HMOX1 protein (PMID 23112101)
- 2-tert-butylhydroquinone inhibits the reaction [[CSF1 protein co-treated with TNFSF11 protein] results in increased secretion of HMGB1 protein] (PMID 23112101)
- [TNFSF11 protein co-treated with CSF1 protein co-treated with 2-tert-butylhydroquinone] results in decreased expression of CTSK protein (PMID 23112101)
- [TNFSF11 protein co-treated with CSF1 protein co-treated with 2-tert-butylhydroquinone] results in decreased expression of NFATC1 protein (PMID 23112101)
- [TNFSF11 protein co-treated with 2-tert-butylhydroquinone] results in decreased expression of CSF1R protein (PMID 23112101)
- 2-tert-butylhydroquinone inhibits the reaction [KEAP1 protein binds to CUL3 protein] (PMID 30261176)
- 2-tert-butylhydroquinone results in increased expression of and results in increased activity of CYP1A1 protein (PMID 15608132)
- Resveratrol inhibits the reaction [2-tert-butylhydroquinone results in increased activity of CYP1A1 protein] (PMID 15608132)
- [2-tert-butylhydroquinone results in increased activity of NFE2L2 protein] which results in increased activity of GATA3 protein (PMID 22250088)
- 2-tert-butylhydroquinone inhibits the reaction [Cisplatin results in decreased expression of GCLC mRNA] (PMID 32428544)
- [2-tert-butylhydroquinone results in increased activity of GCLC protein] which results in increased abundance of Glutathione (PMID 7955076)
- [2-tert-butylhydroquinone results in increased activity of NFE2L2 protein] which results in increased expression of GCLC mRNA (PMID 22250088)
- Isoniazid inhibits the reaction [2-tert-butylhydroquinone results in increased expression of GCLC mRNA] (PMID 24128855)
- NFE2L2 protein affects the reaction [2-tert-butylhydroquinone results in increased expression of GCLC mRNA] (PMID 19328227)
- NFE2L2 protein affects the reaction [2-tert-butylhydroquinone results in increased expression of GCLM mRNA] (PMID 19328227)
- 2-tert-butylhydroquinone inhibits the reaction [Matrines results in increased expression of GPT protein] (PMID 37716422)
- [2-tert-butylhydroquinone co-treated with Cisplatin] results in increased expression of GSS mRNA (PMID 32428544)
- Tetradecanoylphorbol Acetate promotes the reaction [2-tert-butylhydroquinone results in increased expression of GSTA1 mRNA] (PMID 7568053)
- [2-tert-butylhydroquinone co-treated with Cisplatin] results in increased expression of GSTM1 mRNA (PMID 32428544)
- 2-tert-butylhydroquinone inhibits the reaction [[Tetradecanoylphorbol Acetate co-treated with Ionomycin] results in increased expression of GZMB protein] (PMID 30171972)
- [2-tert-butylhydroquinone co-treated with Cisplatin] results in increased expression of HMOX1 mRNA (PMID 32428544)
- 2-tert-butylhydroquinone inhibits the reaction [2,2-dichloroacetyl chloride results in decreased expression of HMOX1 mRNA] (PMID 32073640)
- 2-tert-butylhydroquinone inhibits the reaction [2,2-dichloroacetyl chloride results in decreased expression of HMOX1 protein] (PMID 32073640)
- 2-tert-butylhydroquinone inhibits the reaction [Paraquat results in increased expression of HMOX1 protein] (PMID 22983789)
- 2-tert-butylhydroquinone promotes the reaction [NFE2L2 protein binds to HMOX1 promoter] (PMID 18512965)
- [2-tert-butylhydroquinone results in increased activity of NFE2L2 protein] which results in increased expression of HMOX1 mRNA (PMID 22250088)
- Acetylcysteine inhibits the reaction [2-tert-butylhydroquinone results in increased expression of HMOX1 protein] (PMID 10975858, 23942037)
- Calcium Chloride promotes the reaction [2-tert-butylhydroquinone results in increased expression of HMOX1 mRNA] (PMID 21443188)
- HMOX1 protein promotes the reaction [2-tert-butylhydroquinone inhibits the reaction [IFNG protein results in increased abundance of Nitrites]] (PMID 23942037)
- Isoniazid inhibits the reaction [2-tert-butylhydroquinone results in increased expression of HMOX1 mRNA] (PMID 24128855)
- NFE2L2 protein affects the reaction [2-tert-butylhydroquinone results in increased expression of HMOX1 mRNA] (PMID 10473555)
- [TNFSF11 protein co-treated with 2-tert-butylhydroquinone] results in increased expression of HMOX1 protein (PMID 23112101)
- 2-tert-butylhydroquinone inhibits the reaction [IFNG protein results in increased abundance of Dinoprostone] (PMID 23942037)
- 2-tert-butylhydroquinone inhibits the reaction [IFNG protein results in increased abundance of Nitrites] (PMID 23942037)
- 2-tert-butylhydroquinone inhibits the reaction [[Tetradecanoylphorbol Acetate co-treated with Ionomycin] results in increased expression of IFNG protein] (PMID 30171972)
- 2-tert-butylhydroquinone results in decreased expression of and results in decreased secretion of IFNG protein (PMID 22250088)
- [2-tert-butylhydroquinone results in increased activity of NFE2L2 protein] which results in decreased expression of and results in decreased secretion of IFNG protein (PMID 22250088)
- [2-tert-butylhydroquinone results in increased activity of NFE2L2 protein] which results in decreased expression of IFNG mRNA (PMID 22250088)
- NFE2L2 protein promotes the reaction [2-tert-butylhydroquinone inhibits the reaction [IFNG protein results in increased abundance of Nitrites]] (PMID 23942037)
- [2-tert-butylhydroquinone results in increased activity of NFE2L2 protein] which results in increased expression of and results in increased secretion of IL13 protein (PMID 22250088)
- [2-tert-butylhydroquinone results in increased activity of NFE2L2 protein] which results in increased expression of IL13 mRNA (PMID 22250088)
- 2-tert-butylhydroquinone inhibits the reaction [[Tetradecanoylphorbol Acetate co-treated with Ionomycin] results in increased expression of IL2RA protein] (PMID 30171972)
- [2-tert-butylhydroquinone results in increased activity of NFE2L2 protein] which results in increased expression of and results in increased secretion of IL4 protein (PMID 22250088)
- [2-tert-butylhydroquinone results in increased activity of NFE2L2 protein] which results in increased expression of IL4 mRNA (PMID 22250088)
- [2-tert-butylhydroquinone results in increased activity of NFE2L2 protein] which results in increased expression of and results in increased secretion of IL5 protein (PMID 22250088)
- [2-tert-butylhydroquinone co-treated with benzyloxycarbonylleucyl-leucyl-leucine aldehyde] promotes the reaction [NFE2L2 protein binds to KEAP1 protein] (PMID 18512965)
- 2-tert-butylhydroquinone inhibits the reaction [2,2-dichloroacetyl chloride results in increased expression of KEAP1 mRNA] (PMID 32073640)
- 2-tert-butylhydroquinone inhibits the reaction [2,2-dichloroacetyl chloride results in increased expression of KEAP1 protein] (PMID 32073640)
- 2-tert-butylhydroquinone inhibits the reaction [KEAP1 protein binds to NFE2L2 protein] (PMID 31368498)
- [2-tert-butylhydroquinone inhibits the reaction [KEAP1 protein binds to NFE2L2 protein]] which results in increased activity of NFE2L2 protein (PMID 31368498)
- 2-tert-butylhydroquinone promotes the reaction [NFE2L2 protein binds to KEAP1 protein] (PMID 18512965)
- Cadmium Chloride inhibits the reaction [2-tert-butylhydroquinone promotes the reaction [NFE2L2 protein binds to KEAP1 protein]] (PMID 18512965)
- Paraquat inhibits the reaction [2-tert-butylhydroquinone results in increased expression of MIR380] (PMID 31368498)
- 2-tert-butylhydroquinone promotes the reaction [Cycloheximide results in increased expression of MT1 mRNA] (PMID 14998373)
- Cycloheximide promotes the reaction [2-tert-butylhydroquinone results in increased expression of MT1 mRNA] (PMID 14998373)
- Edetic Acid inhibits the reaction [2-tert-butylhydroquinone results in increased expression of MT1 mRNA] (PMID 14998373)
- Edetic Acid inhibits the reaction [zinc chloride promotes the reaction [2-tert-butylhydroquinone results in increased expression of MT1 mRNA]] (PMID 14998373)
- MTF1 protein affects the reaction [2-tert-butylhydroquinone results in increased expression of MT1 mRNA] (PMID 14998373)
- zinc chloride promotes the reaction [2-tert-butylhydroquinone results in increased expression of MT1 mRNA] (PMID 14998373)
- Zinc deficiency inhibits the reaction [2-tert-butylhydroquinone results in increased expression of MT1 mRNA] (PMID 14998373)
- 2-tert-butylhydroquinone inhibits the reaction [2,2-dichloroacetyl chloride results in decreased expression of NFE2L2 mRNA] (PMID 32073640)
- 2-tert-butylhydroquinone inhibits the reaction [2,2-dichloroacetyl chloride results in decreased expression of NFE2L2 protein] (PMID 32073640)
- 2-tert-butylhydroquinone inhibits the reaction [Cisplatin affects the expression of and affects the localization of NFE2L2 protein] (PMID 32428544)
- 2-tert-butylhydroquinone inhibits the reaction [Paraquat results in increased expression of NFE2L2 protein] (PMID 22983789)
- 2-tert-butylhydroquinone promotes the reaction [NFE2L2 protein binds to NQO1 promoter] (PMID 18512965)
- [2-tert-butylhydroquinone results in increased activity of NFE2L2 protein] which results in decreased activity of TBX21 protein (PMID 22250088)
- [2-tert-butylhydroquinone results in increased activity of NFE2L2 protein] which results in increased expression of NQO1 mRNA (PMID 22250088)
- 2-tert-butylhydroquinone results in increased expression of and affects the localization of NFE2L2 protein (PMID 18512965, 32428544)
- [benzyloxycarbonylleucyl-leucyl-leucine aldehyde co-treated with 2-tert-butylhydroquinone] results in increased expression of NFE2L2 protein (PMID 14510636)
- benzyloxycarbonylleucyl-leucyl-leucine aldehyde promotes the reaction [2-tert-butylhydroquinone results in increased ubiquitination of NFE2L2 protein] (PMID 18512965)
- NFE2L2 mutant form inhibits the reaction [2-tert-butylhydroquinone results in increased expression of NQO1 mRNA] (PMID 22275372)
- NFE2L2 protein affects the reaction [2-tert-butylhydroquinone results in increased expression of NQO1 mRNA] (PMID 14998373, 19276070)
- NFE2L2 protein affects the susceptibility to 2-tert-butylhydroquinone (PMID 22250088)
- NFE2L2 protein promotes the reaction [2-tert-butylhydroquinone inhibits the reaction [Lipopolysaccharides results in increased abundance of Nitrites]] (PMID 23942037)
- NFE2L2 protein results in decreased susceptibility to 2-tert-butylhydroquinone (PMID 20932822)
- 2-tert-butylhydroquinone inhibits the reaction [2,2-dichloroacetyl chloride results in increased expression of NOS2 mRNA] (PMID 32073640)
- 2-tert-butylhydroquinone inhibits the reaction [2,2-dichloroacetyl chloride results in increased expression of NOS2 protein] (PMID 32073640)
- [2-tert-butylhydroquinone co-treated with Cisplatin] results in increased expression of NQO1 mRNA (PMID 32428544)
- AG-879 inhibits the reaction [2-tert-butylhydroquinone results in increased expression of NQO1 mRNA] (PMID 11163336)
- Cycloheximide inhibits the reaction [2-tert-butylhydroquinone results in increased expression of NQO1 mRNA] (PMID 14510636)
- Isoniazid inhibits the reaction [2-tert-butylhydroquinone results in increased expression of NQO1 mRNA] (PMID 24128855)
- Paraquat inhibits the reaction [2-tert-butylhydroquinone results in increased expression of NQO1 mRNA] (PMID 31368498)
- Zinc promotes the reaction [2-tert-butylhydroquinone results in increased expression of NQO1 mRNA] (PMID 14998373)
- 2-tert-butylhydroquinone binds to and results in increased activity of PPARG protein (PMID 33049310)
- 2-tert-butylhydroquinone inhibits the reaction [[Tetradecanoylphorbol Acetate co-treated with Ionomycin] results in increased expression of PRF1 protein] (PMID 30171972)
- 2-tert-butylhydroquinone inhibits the reaction [Matrines results in increased expression of PTGS2 mRNA] (PMID 37716422)
- 2-tert-butylhydroquinone inhibits the reaction [2,2-dichloroacetyl chloride results in increased expression of RELA mRNA] (PMID 32073640)
- 2-tert-butylhydroquinone inhibits the reaction [2,2-dichloroacetyl chloride results in increased expression of RELA protein] (PMID 32073640)
- 2-tert-butylhydroquinone promotes the reaction [Particulate Matter results in decreased phosphorylation of RELA protein] (PMID 36786954)
- [2-tert-butylhydroquinone co-treated with Cisplatin] results in increased expression of SOD2 mRNA (PMID 32428544)
- [TNFSF11 protein co-treated with 2-tert-butylhydroquinone] results in decreased expression of SRC protein (PMID 23112101)
- 2-tert-butylhydroquinone inhibits the reaction [2,2-dichloroacetyl chloride results in increased expression of TNF mRNA] (PMID 32073640)
- 2-tert-butylhydroquinone inhibits the reaction [2,2-dichloroacetyl chloride results in increased expression of TNF protein] (PMID 32073640)

Effects on cell and tissue processes:
- 2-tert-butylhydroquinone inhibits the reaction [Cisplatin results in increased apoptotic process], in Hair Cells, Auditory, Cell Line, Transformed (PMID 32428544)
- 2-tert-butylhydroquinone inhibits the reaction [[CSF1 protein co-treated with TNFSF11 protein] results in increased bone resorption], in Bone Marrow, Macrophages, Cells, Cultured (PMID 23112101)
- 2-tert-butylhydroquinone inhibits the reaction [Cisplatin results in increased cell death], in Hair Cells, Auditory, Cells, Cultured (PMID 32428544)
- 2-tert-butylhydroquinone inhibits the reaction [Cisplatin results in increased cell death], in Hair Cells, Auditory, Outer (PMID 32428544)
- 2-tert-butylhydroquinone affects the reaction [[Tetradecanoylphorbol Acetate co-treated with Ionomycin] results in increased cell maturation], in Killer Cells, Natural (PMID 30171972)
- 2-tert-butylhydroquinone affects cellular metabolic process, in Hair Cells, Auditory, Cell Line, Transformed (PMID 32428544)
- 2-tert-butylhydroquinone inhibits the reaction [Cisplatin results in decreased cellular metabolic process], in Hair Cells, Auditory, Cell Line, Transformed (PMID 32428544)
- 2-tert-butylhydroquinone inhibits the reaction [Matrines results in decreased cellular metabolic process], in Fetus, Hepatocytes, Cell Line (PMID 37716422)
- 2-tert-butylhydroquinone inhibits the reaction [Cisplatin results in decreased cochlear hair cell ribbon synapse], in Hair Cells, Auditory, Inner (PMID 32428544)
- 2-tert-butylhydroquinone inhibits the reaction [[Matrines affects glutathione metabolic process] which results in decreased abundance of Glutathione], in Liver (PMID 37716422)
- 2-tert-butylhydroquinone results in increased glutathione metabolic process, in Hepatocytes, Cell Line, Tumor (PMID 30547568)
- [2-tert-butylhydroquinone results in increased glutathione metabolic process] which results in increased abundance of Glutathione, in Hepatocytes, Cell Line, Tumor (PMID 30547568)
- 2-tert-butylhydroquinone promotes the reaction [Hemin results in increased heme catabolic process], in Microglia, Cell Line (PMID 23942037)
- 2-tert-butylhydroquinone promotes the reaction [[Hemin results in increased heme catabolic process] which results in increased abundance of Bilirubin], in Microglia, Cell Line (PMID 23942037)
- 2-tert-butylhydroquinone results in increased heme catabolic process, in Microglia, Cell Line (PMID 23942037)
- [2-tert-butylhydroquinone results in increased heme catabolic process] which results in increased abundance of Bilirubin, in Microglia, Cell Line (PMID 23942037)
- 2-tert-butylhydroquinone inhibits the reaction [Dietary Fats results in increased lipid droplet formation], in Liver (PMID 24484068)
- 2-tert-butylhydroquinone inhibits the reaction [Matrines results in increased lipid oxidation], in Fetus, Hepatocytes, Cell Line (PMID 37716422)
- 2-tert-butylhydroquinone inhibits the reaction [Matrines results in increased lipid oxidation], in Liver (PMID 37716422)
- 2-tert-butylhydroquinone inhibits the reaction [[Tetradecanoylphorbol Acetate co-treated with Ionomycin] results in increased natural killer cell activation], in Leukocytes (PMID 30171972)
- 2-tert-butylhydroquinone inhibits the reaction [[Tetradecanoylphorbol Acetate co-treated with Ionomycin] results in increased natural killer cell activation], in Spleen, Cells, Cultured (PMID 32702509)
- [2-tert-butylhydroquinone inhibits the reaction [[Tetradecanoylphorbol Acetate co-treated with Ionomycin] results in increased natural killer cell activation]] which results in decreased expression of CD69 protein, in Spleen, Cells, Cultured (PMID 32702509)
- [2-tert-butylhydroquinone inhibits the reaction [[Tetradecanoylphorbol Acetate co-treated with Ionomycin] results in increased natural killer cell activation]] which results in decreased expression of GZMB protein, in Spleen, Cells, Cultured (PMID 32702509)
- [2-tert-butylhydroquinone inhibits the reaction [[Tetradecanoylphorbol Acetate co-treated with Ionomycin] results in increased natural killer cell activation]] which results in decreased expression of IFNG protein, in Spleen, Cells, Cultured (PMID 32702509)
- [2-tert-butylhydroquinone inhibits the reaction [[Tetradecanoylphorbol Acetate co-treated with Ionomycin] results in increased natural killer cell activation]] which results in decreased expression of IL2RA protein, in Spleen, Cells, Cultured (PMID 32702509)
- [2-tert-butylhydroquinone inhibits the reaction [[Tetradecanoylphorbol Acetate co-treated with Ionomycin] results in increased natural killer cell activation]] which results in decreased expression of PRF1 protein, in Spleen, Cells, Cultured (PMID 32702509)
- 2-tert-butylhydroquinone inhibits the reaction [[[Tetradecanoylphorbol Acetate co-treated with Ionomycin] results in increased natural killer cell activation] which results in increased expression of CD69 protein], in Leukocytes (PMID 30171972)
- 2-tert-butylhydroquinone inhibits the reaction [[[Tetradecanoylphorbol Acetate co-treated with Ionomycin] results in increased natural killer cell activation] which results in increased expression of GZMB protein], in Leukocytes (PMID 30171972)
- 2-tert-butylhydroquinone inhibits the reaction [[[Tetradecanoylphorbol Acetate co-treated with Ionomycin] results in increased natural killer cell activation] which results in increased expression of IFNG protein], in Leukocytes (PMID 30171972)
- 2-tert-butylhydroquinone inhibits the reaction [[[Tetradecanoylphorbol Acetate co-treated with Ionomycin] results in increased natural killer cell activation] which results in increased expression of IL2RA protein], in Leukocytes (PMID 30171972)
- 2-tert-butylhydroquinone inhibits the reaction [[[Tetradecanoylphorbol Acetate co-treated with Ionomycin] results in increased natural killer cell activation] which results in increased expression of PRF1 protein], in Leukocytes (PMID 30171972)
- [Tetradecanoylphorbol Acetate co-treated with Ionomycin co-treated with 2-tert-butylhydroquinone] results in decreased natural killer cell proliferation, in Leukocytes (PMID 30171972)
- 2-tert-butylhydroquinone results in increased negative regulation of cell population proliferation, in Hepatocytes, Cell Line, Tumor (PMID 30547568)
- [2-tert-butylhydroquinone results in increased activity of NFE2L2 protein] which affects negative regulation of DNA binding, in T-Lymphocytes, Cells, Cultured (PMID 22250088)
- [2-tert-butylhydroquinone results in increased activity of NFE2L2 protein] which affects negative regulation of T cell differentiation, in T-Lymphocytes, Cells, Cultured (PMID 22250088)
- 2-tert-butylhydroquinone affects negative regulation of type II interferon production, in Spleen, T-Lymphocytes, Cells, Cultured (PMID 22250088)
- [2-tert-butylhydroquinone results in increased activity of NFE2L2 protein] which affects negative regulation of type II interferon production, in Spleen, T-Lymphocytes, Cells, Cultured (PMID 22250088)
- 2-tert-butylhydroquinone inhibits the reaction [[CSF1 protein co-treated with TNFSF11 protein] results in increased osteoclast differentiation], in Bone Marrow, Macrophages, Cells, Cultured (PMID 23112101)
- 2-tert-butylhydroquinone inhibits the reaction [TNFSF11 protein results in increased osteoclast differentiation], in Monocytes, Cell Line (PMID 23112101)
- 2-tert-butylhydroquinone inhibits the reaction [sodium arsenite results in increased positive regulation of autophagosome assembly], in Kidney, Cell Line (PMID 23589329)
- 2-tert-butylhydroquinone inhibits the reaction [sodium arsenite results in decreased positive regulation of autophagosome maturation], in NIH 3T3 Cells (PMID 23589329)
- 2-tert-butylhydroquinone results in increased positive regulation of cell death, in 3T3 Cells (PMID 22466069)
- 2-tert-butylhydroquinone results in increased positive regulation of cell death, in Microglia, Cell Line (PMID 23942037)
- [2-tert-butylhydroquinone results in increased activity of NFE2L2 protein] which affects positive regulation of DNA binding, in T-Lymphocytes, Cells, Cultured (PMID 22250088)
- [2-tert-butylhydroquinone results in increased activity of NFE2L2 protein] which affects positive regulation of interleukin-13 production, in T-Lymphocytes, Cells, Cultured (PMID 22250088)
- [2-tert-butylhydroquinone results in increased activity of NFE2L2 protein] which affects positive regulation of interleukin-4 production, in T-Lymphocytes, Cells, Cultured (PMID 22250088)
- [2-tert-butylhydroquinone results in increased activity of NFE2L2 protein] which affects positive regulation of interleukin-5 production, in T-Lymphocytes, Cells, Cultured (PMID 22250088)
- 2-tert-butylhydroquinone inhibits the reaction [Lipopolysaccharides results in increased positive regulation of nitric oxide biosynthetic process], in Microglia, Cell Line (PMID 23942037)
- [2-tert-butylhydroquinone results in increased activity of NFE2L2 protein] which affects positive regulation of T cell differentiation, in T-Lymphocytes, Cells, Cultured (PMID 22250088)
- [2-tert-butylhydroquinone results in increased activity of NFE2L2 protein] which affects positive regulation of T-helper 2 cell cytokine production, in T-Lymphocytes, Cells, Cultured (PMID 22250088)
- 2-tert-butylhydroquinone inhibits the reaction [Lipopolysaccharides results in increased prostaglandin production involved in inflammatory response], in Microglia, Cell Line (PMID 23942037)
- 2-tert-butylhydroquinone inhibits the reaction [[Lipopolysaccharides results in increased prostaglandin production involved in inflammatory response] which results in increased abundance of Dinoprostone], in Microglia, Cell Line (PMID 23942037)
- 2-tert-butylhydroquinone inhibits the reaction [[Cisplatin affects reactive oxygen species metabolic process] which results in increased abundance of Reactive Oxygen Species], in Hair Cells, Auditory, Cell Line, Transformed (PMID 32428544)
- 2-tert-butylhydroquinone inhibits the reaction [[Matrines affects reactive oxygen species metabolic process] which results in increased abundance of Reactive Oxygen Species], in Fetus, Hepatocytes, Cell Line, Intracellular Space (PMID 37716422)
- 2-tert-butylhydroquinone inhibits the reaction [Matrines affects regulation of mitochondrial membrane potential], in Fetus, Hepatocytes, Cell Line, Mitochondria (PMID 37716422)
- 2-tert-butylhydroquinone inhibits the reaction [Cisplatin affects sensory perception of sound], in Ear (PMID 32428544)
